GANC (Homo sapiens): relations recorded in Recon X
These relations were computed from reaction records, so a cited paper may support only one of the underlying steps.

GANC catalyses a step that follows the step catalysed by SLC2A3 [PMID 3170580, 7018580, 8504756, 9230074, 10421229, 12370436 and 1 more].
GANC catalyses a step that precedes the step catalysed by ACO1 [PMID 7018580, 7061426, 7150652, 8717435, 12370436, 16906315]; ACO2 [PMID 7018580, 7061426, 7150652, 8717435, 12370436, 16906315]; ACSL1 [PMID 7018580, 7061426, 7150652, 8717435, 12370436, 16906315]; ACSL3 [PMID 7018580, 7061426, 7150652, 8717435, 12370436, 16906315]; ACSL4 [PMID 7018580, 7061426, 7150652, 8717435, 12370436, 16906315]; ACSL5 [PMID 7018580, 7061426, 7150652, 8717435, 12370436, 16906315]; AKR1A1 [PMID 7018580, 9823300, 12071861, 12370436]; AKR1B1 [PMID 7018580, 9823300, 12071861, 12370436]; AKR7A2 [PMID 7018580, 9823300, 12071861, 12370436]; HK1 [PMID 1637300, 7018580, 12370436]; HK2 [PMID 2177945, 7018580, 12370436, 21177945]; HK3 [PMID 7018580, 12370436, 21072205]; HKDC1 [PMID 7018580, 12370436]; SLC27A2 [PMID 7018580, 7061426, 7150652, 8717435, 12370436, 16906315]; SLC2A1 [PMID 1701966, 2182619, 2656669, 3103217, 3170580, 3399500 and 26 more]; SLC2A10 [PMID 1701966, 2182619, 2656669, 3103217, 3170580, 3399500 and 25 more]; SLC2A11 [PMID 1701966, 2182619, 2656669, 3103217, 3170580, 3399500 and 25 more]; SLC2A12 [PMID 1701966, 2182619, 2656669, 3103217, 3170580, 3399500 and 25 more]; SLC2A14 [PMID 1701966, 2182619, 2656669, 3103217, 3170580, 3399500 and 25 more]; SLC2A2 [PMID 1701966, 2182619, 2656669, 3103217, 3170580, 3399500 and 25 more]; SLC2A3 [PMID 1701966, 2182619, 2656669, 3103217, 3170580, 3399500 and 25 more]; SLC2A4 [PMID 1701966, 2182619, 2656669, 3103217, 3170580, 3399500 and 25 more]; SLC2A6 [PMID 1701966, 2182619, 2656669, 3103217, 3170580, 3399500 and 25 more]; SLC2A7 [PMID 1701966, 2182619, 2656669, 3103217, 3170580, 3399500 and 25 more]; SLC2A8 [PMID 1701966, 2182619, 2656669, 3103217, 3170580, 3399500 and 25 more].
GANC catalyses a step that precedes the step catalysed by SLC2A9 [PMID 1701966, 2182619, 2656669, 3103217, 3170580, 3399500 and 25 more]; SLC5A1 [PMID 2490366, 7018580, 8063771, 11024018, 11034615, 12370436 and 1 more]; SLC5A10 [PMID 1372904, 1415574, 7018580, 7537337, 7789985, 8282810 and 5 more]; SLC5A12 [PMID 1372904, 1415574, 7018580, 7537337, 7789985, 8282810 and 5 more]; SLC5A2 [PMID 1372904, 1415574, 7018580, 7537337, 7789985, 8282810 and 5 more]; SLC5A3 [PMID 1372904, 1415574, 7018580, 7537337, 7789985, 8282810 and 5 more]; SLC5A9 [PMID 1372904, 1415574, 7018580, 7537337, 7789985, 8282810 and 5 more].
GANC controls consumption of alpha-maltotriose [PMID 12370436]; maltose [PMID 7018580, 12370436].
GANC controls production of D-glucopyranose [PMID 7018580, 12370436]; maltose [PMID 12370436].